Disease: Double-outlet right ventricle
KEGG disease H00918
Category: Cardiovascular disease

Double outlet right ventricle (DORV) is a clinically significant congenital heart defect. DORV is a condition in which the aorta rises from the right ventricle and is associated with ventricular septal defect. Chromosomal abnormalities are present in some cases of DORV. Trisomies 13 and 18, and del 22q11 are the most commonly associated cytogenetic lesions. Mutations in the CFC1 and GDF1 genes were the most commonly reported monogenic loci associated with DORV in humans.

## Genes
NKX2-5 (NK2 homeobox 5)
CFC1 (cryptic, EGF-CFC family member 1)
GDF1 (growth differentiation factor 1)

## Classification
Human diseases in ICD-11 classification > 20 Developmental anomalies > Structural developmental anomalies primarily affecting one body system > Structural developmental anomalies of the circulatory system > Structural developmental anomaly of heart or great vessels > LA85  Congenital anomaly of an atrioventricular or ventriculo-arterial connection

## Comment
See also H01525 22q11.2 deletion syndrome.

## Cross-references
ICD-11: LA85.2
MeSH: D004310
OMIM: 217095

## References
Obler D et al. Double outlet right ventricle: aetiologies and associations. J Med Genet 45:481-97 (2008) doi:10.1136/jmg.2008.057984
McElhinney DB et al. NKX2.5 mutations in patients with congenital heart disease. J Am Coll Cardiol 42:1650-5 (2003) PMID:14607454 [NKX2-5]
Goldmuntz E et al. CFC1 mutations in patients with transposition of the great arteries and double-outlet right ventricle. Am J Hum Genet 70:776-80 (2002) PMID:11799476 [CFC1]
Karkera JD et al. Loss-of-function mutations in growth differentiation factor-1 (GDF1) are associated with congenital heart defects in humans. Am J Hum Genet 81:987-94 (2007) PMID:17924340 [GDF1]
